Relations of Homo sapiens ZIC1 in Comparative Toxicogenomics Database, through Pathway Commons
Pathway Commons computed the links between genes from records about chemicals. Many just mean that two genes share a chemical or a treatment in the cited papers.

ZIC1 has its expression controlled by NOG [PMID 27188386].
ZIC1 is affected by 2,2',4,4'-Tetrabromodiphenyl ether [PMID 31326446]; 2,3,7,8-tetrachlorodibenzodioxine [PMID 16267337, 19684285]; 3,3',5,5'-tetrabromobisphenol A [PMID 31326446]; CGP 52608 [PMID 28238834]; Silver [PMID 26551752]; Tetrachlorobisphenol A [PMID 31326446]; aflatoxin B1 [PMID 27153756]; all-trans-retinoic acid [PMID 21934132]; arsenite(3-) [PMID 23974009]; benzo[a]pyrene [PMID 20106945, 27901495, 30659931]; cadmium atom [PMID 35301059]; cisplatin [PMID 21791302]; coumestrol [PMID 19167446]; decabromodiphenyl ether [PMID 31326446]; dorsomorphin [PMID 27188386]; entinostat [PMID 26272509, 27188386]; fonofos [PMID 22847954]; iron dichloride [PMID 35984750]; methylmercury chloride [PMID 28001369]; nickel atom [PMID 25583101]; p-chloromercuribenzoic acid [PMID 26272509, 27188386]; panobinostat [PMID 21791302]; parathion [PMID 22847954]; silicon dioxide [PMID 23806026]; sodium arsenite [PMID 28589171].
ZIC1 is affected by terbufos [PMID 22847954]; testosterone enanthate [PMID 17440010]; trichostatin A [PMID 24935251, 26272509, 27188386]; valproic acid [PMID 23179753, 24383497, 24935251, 25979313, 26272509, 28001369 and 1 more]; vorinostat [PMID 26272509, 27188386].
ZIC1 is in a complex with RORA.